glycerol degradation III

Organisms with evidence: Klebsiella pneumoniae, Citrobacter freundii, Clostridium butyricum, Clostridium pasteurianum
Source: MetaCyc
The source copy stores no step order; order and directions below are inferred from shared metabolites.

Identifier: PWY-6130
Synonyms: glycerol fermentation to 1,3-propanediol; glycerol fermentation to PDO
Pathway class: Fermentation to Alcohols; Glycerol Degradation
Part of: superpathway of glycerol degradation to 1,3-propanediol
Expected taxonomic range: Pseudomonadota; Bacillota
Key reactions: glycerol dehydratase

Reaction steps:
1. glycerol => 3-hydroxypropanal + H2O (EC 4.2.1.30; GLYCEROL-DEHYDRATASE-RXN)
   enzyme: glycerol dehydratase, gene not recorded (protein glycerol dehydratase subunit)
   enzyme: glycerol dehydratase [Klebsiella pneumoniae], encoded by dhaB1 (Q59476) + dhaB3 (Q59475) + dhaB2 (A8CIV5); cofactors: adenosylcobalamin; inhibited by Hg2+, p-chloromercuribenzoate, Ag+
   enzyme: glycerol dehydratase [Citrobacter freundii], encoded by dhaB (P45514) + dhaC (Q59273) + dhaE (Q59274); cofactors: adenosylcobalamin
   enzyme: glycerol dehydratase [Clostridium butyricum], encoded by dhaB1
2. H+ + NADH + 3-hydroxypropanal <=> NAD+ + 1,3-propanediol (EC 1.1.1.202; 13-PROPANEDIOL-DEHYDROGENASE-RXN)
   enzyme: 1,3-propanediol dehydrogenase, gene not recorded (protein 1,3-propanediol dehydrogenasesubunit)
   enzyme: 1,3-propanediol dehydrogenase, gene not recorded (protein 1,3-propanediol dehydrogenase subunit); activated by Mn2+
   enzyme: 1,3-propanediol dehydrogenase, gene not recorded (protein 1,3-propanediol dehydrogenase subunit); activated by Fe2+, Mn2+
   enzyme: 1,3-propanediol dehydrogenase [Klebsiella pneumoniae], encoded by dhaT
   enzyme: 1,3-propanediol dehydrogenase [Citrobacter freundii], encoded by dhaT
   enzyme: 1,3-propanediol dehydrogenase [Clostridium pasteurianum], encoded by dhaT
   enzyme: 1,3-propanediol dehydrogenase [Clostridium butyricum], encoded by dhaT

Genes (7): dhaB1, dhaB3, dhaB2, dhaB, dhaC, dhaE, dhaT
